Pathway figure: Hippo signalling contributes to renal fibrosis and damage in diabetic conditions
Paper: Decoding diabetic kidney disease: a comprehensive review of interconnected pathways, molecular mediators, and therapeutic insights. Esienanwan Esien Efiong, et al. Diabetol Metab Syndr. 2025;17(NA). PMC12139089, F5
Automatic matches of the figure's words to Homo sapiens gene names (unchecked): MST1, LATS2, LATS1, MB, SMAD1, SMAD4

Caption: Hippo signalling contributes to renal fibrosis and damage in diabetic conditions. The core Hippo pathway comprises a kinase cascade involving MSTl/2 and LATSl/2. In diabetic conditions, when the pathway is switched on, YAP/TAZ phosphorylate, leading to YAP/TAZ inhibition, thus preventing their nuclear translocation and downstream gene activation. When the pathway is off, YAP/TAZ translocates to the nucleus to activate downstream genes involved in fibrosis. Dysregulated Hippo signalling in the diabetic kidney results in decreased MSTl/2 activity, which favours YAP/TAZ translocation to the nucleus, where they promote fibrosis by activating profibrotic genes such as CTGF and TGF-β1. The TGF-β signalling pathway via Smad 1 and 4 (Smad-dependent and non-Smad pathways) activates the translocation of the Smad 1/4/YAP/TAZ complex into the kidney, which upregulates fibrotic markers, leading to epithelial-mesenchymal transition (EMT) and extracellular matrix (ECMJ accumulation, thereby amplifying renal fibrosis
